Curated chemical-gene interactions, Comparative Toxicogenomics Database
Organism: Rattus norvegicus

Interactions in context:
- the compound inhibits the reaction [N-Methylaspartate results in decreased expression of NEFL mRNA] (PMID 31969611)

Effects on cell and tissue processes:
- the compound inhibits the reaction [N-Methylaspartate results in increased positive regulation of neuron death], in Retinal Ganglion Cells (PMID 31969611)
- the compound inhibits the reaction [N-Methylaspartate results in decreased retina homeostasis], in Retina (PMID 31969611)

Compound: 3-(2-((phenylamino)carbonyl)ethenyl)-4,6-dichloroindole-2-carboxylic acid (MeSH C105319)
